Pathway: alpha-ribazole biosynthesis
Organism: Mycobacterium bovis (strain BCG / Tokyo 172 / ATCC 35737 / TMC 1019)

Class: Nucleoside biosynthesis

Sub-pathway: alpha-ribazole from 5,6-dimethylbenzimidazole
Step 1 of 2: Nicotinate-nucleotide--dimethylbenzimidazole phosphoribosyltransferase, gene cobT (JTY_2217), UniProt C1AQC2, EC 2.4.2.21
  5,6-dimethylbenzimidazole + nicotinate beta-D-ribonucleotide = alpha-ribazole 5'-phosphate + nicotinate + H(+) [RHEA:11196]
  Evidence for the pathway: by sequence model
